MNXR117408: alpha-glucan, water dikinase

Reaction: a 6-phosphogluco-maltodextrin + AMP + phosphate = ATP + a maltodextrin + H2O
Not balanced or not checked.
Compounds:
- a 6-phosphogluco-maltodextrin (MNXM1370930; metacycM:6-Phosphogluco-Maltodextrins), C18H30O19P*, charge -2, SMILES [*]O[C@H]1[C@H](O)[C@@H](O)[C@@H](O[C@H]2[C@H](O)[C@@H](O)[C@@H](O[C@H]3[C@H](O)[C@@H](O)C(O)O[C@@H]3CO)O[C@@H]2COP(=O)([O-])[O-])O[C@@H]1CO
- AMP (MNXM728294; chebi:456215), C10H12N5O7P, charge -2, SMILES NC1=NC=NC2=C1N=CN2[C@@H]1O[C@H](COP(=O)([O-])[O-])[C@@H](O)[C@H]1O
- phosphate (MNXM9; chebi:43474), HO4P, charge -2, SMILES [H]OP(=O)([O-])[O-]
- ATP (MNXM3; chebi:30616), C10H12N5O13P3, charge -4, SMILES NC1=NC=NC2=C1N=CN2[C@@H]1O[C@H](COP(=O)([O-])OP(=O)([O-])OP(=O)([O-])[O-])[C@@H](O)[C@H]1O
- a maltodextrin (MNXM727738; metacycM:Maltodextrins), C18H31O16*, charge 0, SMILES [*]O[C@H]1[C@H](O)[C@@H](O)[C@@H](O[C@H]2[C@H](O)[C@@H](O)[C@@H](O[C@H]3[C@H](O)[C@@H](O)C(O)O[C@@H]3CO)O[C@@H]2CO)O[C@@H]1CO
- H2O (WATER; mnx:WATER), H2O, charge 0, SMILES [H]O[H]
EC numbers: 2.7.9.4 (alpha-glucan, water dikinase)

The same reaction in each source database:
- MetaCyc RXN-12201: a maltodextrin + ATP + H2O => a 6-phosphogluco-maltodextrin + AMP + phosphate + 2 H+
